Regulation of sulfur metabolite homeostasis by ubiquitin-controlled transcription programs
Ubiquitin and transcription. Ikram Ouni, et al. Transcription. 2011 May-Jun;2(3):135-139. PMC3149690, F1

Regulation of sulfur metabolite homeostasis by ubiquitin-controlled transcription programs. (A) The ubiquitin ligase SCFMet30 links nutrient availability and heavy metal stress to cell cycle control and transcriptional response. The transcriptional activator Met4 is maintained in an inactive state by ubiquitylation. Ubiquitin-binding domains in the amino-terminal region of Met4 shield the ubiquitin chain from proteasome recognition and degradation. Nutrient or heavy metal stress block Met4 ubiquitylation and deubiquitylation converts the dormant pool of inactive Met4 into an active transcription factor. Met4 together with several co-factors induces a transcriptional program to restore sulfur metabolite homeostasis and to protect from heavy metal stress. A cell cycle arrest that specifically requires Met32 is also induced to protect cellular and genomic integrity during stress. (B) The transcriptional activator Met4 is substrate and substrate adapter of the ubiquitin ligase SCFMet30-Met4 and controls transcription complex dynamics. The transactivator function of Met4 is inhibited by SCFMet30-mediated ubiquitylation. Met4 ubiquitylation does not regulate its function as substrate adapter of the ubiquitin ligase SCFMet30-Met4, which leads to ubiquitylation and degradation of the DNA-binding co-factors Met31, Met32 and Cbf1. Stress signals block SCFMet30 resulting in simultaneous activation of Met4 and stabilization of the Met4 bound co-factors to assemble the active Met4 complex. A constitutive second degradation pathway independent of SCFMet30-Met4 selectively removes unbound co-factors. Repression after disappearance of the stress signal induces ubiquitin-dependent co-factor degradation and Met4 inactivation.
